Increase Chromosomal Aberrations
Key event 1554, AOP-Wiki

Level of organisation: Molecular
Upstream events: Increased, DNA damage and mutation
Downstream events: Increased microRNA expression
Taxa (evidence): human (high), rat (high), mouse (high)
Life stages: All life stages (high)
Sex: Unspecific (high)

Part of:
- DNA damage and mutations leading to Metastatic Breast Cancer (AOP 443, as key event)

How it works:
The term "structural chromosomal aberrations" refers to chromosome damage caused by breaks in the DNA that can result in the deletion, addition, or rearrangement of chromosomal segments. According to whether one or both chromatids are affected, chromosomal aberrations can be classified into two main groups: chromatid-type and chromosome-type. Additionally, they can be divided into rejoined and non-rejoined aberrations. Translocations, insertions, dicentrics, and rings are examples of rejoined aberrations, whereas acentric fragments and breaks are examples of unrejoined aberrations (Savage, 1976). Some of these abnormalities, like reciprocal translocations, are long-lasting and can last for many years (Tucker and Preston, 1996). Others, such as dicentrics and acentric fragments, are unstable and weaken with each cell division due to cell death (Boei et al., 1996). After cell division, these activities might still be visible, and the DNA is irreversibly damaged. The occurrence of chromosomal abnormalities is linked to cancer development and cell death (Mitelman, 1982).
A missing, excess, or asymmetrical part of chromosomal DNA is referred to as a chromosomal aberration (CA). There are various double-strand break (DSB) repair mechanisms that could be responsible for these DNA modifications in the chromosome structure (Obe et al., 2002).
The four basic categories of CAs are inversions, translocations, duplications, and deletions. When a section of a chromosome's genetic material is destroyed, deletions take place. When a chromosome's end portion is cut, terminal deletions result.
When a chromosome splits into two different places and wrongly rejoins, leaving the middle portion out, interstitial deletions result. Duplications occur when excess genetic material is added to or rearranged; they can take the forms of transpositions, tandem duplications, reverse duplications, and misplaced duplications (Griffiths et al., 2000). A segment of one chromosome is transferred to a non-homologous chromosome in translocations (Bunting and Nussenzweig, 2013). A reciprocal translocation occurs when regions of two non-homologous chromosomes are switched. When an inversion occurs, the DNA sequence is effectively reversed because both ends of the chromosome split and are ligated at the opposite ends.
The copy number variant is a fifth type of CA that can exist in the genome (CNV). CNVs are deletions or duplications that can range in size from 50 base pairs (Arlt et al., 2012; Arlt et al., 2014; Liu et al., 2013) up into the megabase pair range and may make up more than 10% of the human genome (Shlien et al., 2009; Zhang et al., 2016; Hastings et al., 2009). (Arlt et al., 2012; Wilson et al., 2015; Arlt et al., 2014; Zhang et al., 2016). According to Wilson et al. (2015), CNV regions are particularly abundant in large active transcription units and genes, and they are especially problematic when they result in the duplication of oncogenes or the loss of tumor suppressor genes (Liu et al., 2013; Curtis et al., 2012).
Recurrent and non-recurrent CNVs are two different types. Non-allelic homologous recombination (NAHR), a recombination process that occurs during meiosis, is hypothesised to be the cause of recurrent CNVs (Arlt et al., 2012; Hastings et al., 2009). These germline CNVs, also known as recurrent CNVs, may be inherited and are hence prevalent in various people (Shlien et al., 2009; Liu et al., 2013). It is thought that non-recurrent CNVs are created in mitotic cells during the replication process. It has been proposed that replication-related stress, particularly stalled replication forks, triggers microhomology-mediated processes to break the replication stall, which frequently leads to duplications or deletions, despite the fact that the mechanism is not well understood.
Two models that have been proposed to explain this mechanism include the Fork Stalling and Template Switching (FoSTeS) model, and the Microhomology-Mediated Break-Induced Replication (MMBIR) model (Arlt et al., 2012; Wilson et al., 2015; Lee et al., 2007; Hastings et al., 2009).
Depending on whether the aberration affects the chromatid or the chromosome, CAs can be categorized. Chromosome-type aberrations (CSAs) are chromosome breakage and chromatid swaps; ring chromosomes, marker chromosomes, and dicentric chromosomes are examples of chromatid-type aberrations (CTAs) (Bonassi et al., 2008; Hagmar et al., 2004). Micronuclei (MN; small nucleus-like structures that contain a chromosome or a fragment of a chromosome that was lost during mitosis) and nucleoplasmic bridges (NPBs; physical linkages between the two nuclei) are visible in binucleated cells when cells are halted at the cytokinesis step (El-Zein et al., 2014). The DNA sequence can be examined to evaluate other CAs, as it is for identifying copy number variants (CNVs) (Liu et al., 2013).
Essentiality of the key event
Chromosomal aberrations, such as mutations, deletions, and translocations, are indicative of genetic damage, which can result from exposure to genotoxic agents. This key event represents a mechanistic step that contributes to the overall progression of the pathway, helping to bridge the gap between the initial exposure and the manifestation of adverse effects.
By showcasing experimental evidence that supports the occurrence of increased chromosomal aberrations in response to the MIE, the AOP gains scientific credibility and biological plausibility. Studies demonstrating the genotoxic effects of certain substances provide empirical support for the connectivity of events within the pathway. For example, genotoxicity assays that detect structural changes in chromosomes can serve as evidence of chromosomal aberrations (e.g., Ames test, in vitro micronucleus assay).
Furthermore, the presence of increased chromosomal aberrations is indicative of potential genetic harm, which aligns with the adverse outcome. This insight aids in risk assessment and regulatory decision-making, as the occurrence of genotoxicity informs the evaluation of the potential health risks associated with exposure to certain agents.
Fischer et al., in their mRNA expression profiles showed that the tumor subtypes of neuroblastoma had significantly more segmental genomic imbalances, indicating that a combination of expression profiling (miRNAs and mRNAs) with analysis of DNA copy number alterations, will lead to improved prognostication of this often fatal tumor subtype (Fischer et al., 2010)

How it is measured or detected:
Assay | References | Description
Fluorescent In Situ Hybridization (FISH) | Beaton et al., 2013; Pathak et al., 2017 | Fluorescent assay of metaphase chromosomes that can detect CAs through chromosome painting and microscopic analysis
Cytokinesis Block Micronucleus (CBMN) Assay with Microscopy in vitro | Fenech, 2000; OECD, 2016a | Cells are cultured with cytokinesis blocking agent, fixed to slides, and undergo MN quantification using microscopy.
Micronucleus (MN) Assay by Microscopy in vivo | OECD, 2016b | Cells are fixed on slides and MN are scored using microscopy. Red blood cells can also be scored for MN using flow cytometry (see below)
CBMN with Imaging Flow Cytometry | Rodrigues et al., 2015 | Cells are cultured with cytokinesis blocking agent, fixed in solution, and imaged with flow cytometry to quantify MN
Flow cytometry detection of MN | Dertinger et al., 2004; Bryce et al., 2007; OECD 2016a, 2016b | In vivo and in vitro flow cytometry-based, automated micronuclei measurements are also done without cytokinesis block. MN analysis in vivo is performed in peripheral blood cells to detect MN in erythrocytes and reticulocytes.
High-throughput biomarker assays (indirect measures to confirm clastogenicity) | Bryce et al. 2014, 2016, 2018 Khoury et al., 2013, Khoury et al., 2016) Hendriks et al., 2012, 2016; Wink et al., 2014 | Multiplexed biomarkers can be measured by flow cytometry are used to discern clastogenic and aneugenic mechanisms for MN induction. Flow cytometry-based quantification of γH2AX foci and p53 protein expression (Bryce et al., 2016). Prediscreen Assay– In-Cell Western-based quantification of γH2AX Green fluorescent protein reporter assay to detect the activation of stress signaling pathways, including DNA damage signaling including a reporter porter that is associated with DNA double strand breaks.
Dicentric Chromosome Assay (DCA) | Abe et al., 2018 | Cells are fixed on microscope slides, chromosomes are stained, and the number of dicentric chromosomes are quantified
High content imaging | Shahane et al., 2016 | DNA can be stained using fluorescent dyes and micronuclei can be scored high-throughput microscopy image analysis.
Chromosomal aberration test | OECD, 2016c; 2016d; 20l16e | In vitro, the cell cycle is arrested at metaphase after 1.5 cell cycle following 3-6 hour exposure In vivo, the test chemical is administered as a single treatment, bone marrow is collected 18-24 hrs later (TG 475), while testis is collected 24-48 hrs later (TG 483). The cell cycle is arrested with a metaphase-arresting chemical (e.g., colchicine) 2-5 hours before cell collection. Once cells are fixed and stained on microscope slides, chromosomal aberrations are scored
Array Comparative Genomic Hybridization (aCGH) or SNP Microarray | Adewoye et al., 2015; Wilson et al., 2015; Arlt et al., 2014; Redon et al., 2006; Keren, 2014; Mukherjee, 2017 | CNVs are most commonly detected using global DNA microarray technologies; This method, however, is unable to detect balanced CAs, such as inversions
Next Generation Sequencing (NGS): Whole Genome Sequencing (WGS) or Whole Exome Sequencing (WES) | Liu, 2013; Shen, 2016; Mukherjee, 2017 | CNVs are detected by fragmenting the genome and using NGS to sequence either the entire genome (WGS), or only the exome (WES); Challenges with this methodology include only being able to detect CNVs in exon-rich areas if using WES, the computational investment required for the storage and analysis of these large datasets, and the lack of computational algorithms available for effectively detecting somatic CNVs

Taxonomic applicability:
Chromosomal aberrations indicating clastogenicity can occur in any eukaryotic or prokaryotic cell. However, dose-response curves can differ depending on the cell cycle stage when the DSB agent was introduced (Obe et al., 2002).

References:
Abe, Y et al. (2018), “Dose-response curves for analyzing of dicentric chromosomes and chromosome translocations following doses of 1000 mGy or less, based on irradiated peripheral blood samples from five healthy individuals”, J Radiat Res. 59(1), 35-42. doi:10.1093/jrr/rrx052
Adewoye, A.B.et al. (2015), “The genome-wide effects of ionizing radiation on mutation induction in the mammalian germline”, Nat. Commun. 6:66-84. doi: 10.1038/ncomms7684.
Arlt MF, Wilson TE, Glover TW. (2012), “Replication stress and mechanisms of CNV formation”, Curr Opin Genet Dev. 22(3):204-10. doi: 10.1016/j.gde.2012.01.009.
Arlt, MF. Et al. (2014), “Copy number variants are produced in response to low-dose ionizing radiation in cultured cells”, Environ Mol Mutagen. 55(2):103-13. doi: 10.1002/em.21840.
Beaton, L. A. et al. (2013), “Investigating chromosome damage using fluorescent in situ hybridization to identify biomarkers of radiosensitivity in prostate cancer patients”, Int J Radiat Biol. 89(12): 1087-1093. doi:10.3109/09553002.2013.825060
Boei, J.J., Vermeulen, S., Natarajan, A.T. (1996), “Detection of chromosomal aberrations by fluorescence in situ hybridization in the first three postirradiation divisions of human lymphocytes”, Mutat Res, 349:127-135. Doi: 10.1016/0027-5107(95)00171-9.
Bonassi, S. (2008),”Chromosomal aberration frequency in lymphocytes predicts the risk of cancer: results from a pooled cohort study of 22 358 subjects in 11 countries”, Carcinogenesis. 29(6):1178-83. doi: 10.1093/carcin/bgn075.
Bryce SM, Bemis JC, Avlasevich SL, Dertinger SD. In vitro micronucleus assay scored by flow cytometry provides a comprehensive evaluation of cytogenetic damage and cytotoxicity. Mutat Res. 2007 Jun 15;630(1-2):78-91. doi: 10.1016/j.mrgentox.2007.03.002. Epub 2007 Mar 19. PMID: 17434794; PMCID: PMC1950716.
Bryce, S. et al. (2014), “Interpreting In VitroMicronucleus Positive Results: Simple Biomarker Matrix Discriminates Clastogens, Aneugens, and Misleading Positive Agents”, Environ Mol Mutagen, 55:542-555. Doi:10.1002/em.21868.
Bryce, S. et al.(2016), “Genotoxic mode of action predictions from a multiplexed flow cytometric assay and a machine learning approach”, Environ Mol Mutagen, 57:171-189. Doi: 10.1002/em.21996.
Bryce SM, Bernacki DT, Smith-Roe SL, Witt KL, Bemis JC, Dertinger SD. Investigating the Generalizability of the MultiFlow ® DNA Damage Assay and Several Companion Machine Learning Models With a Set of 103 Diverse Test Chemicals. Toxicol Sci. 2018 Mar 1;162(1):146-166. doi: 10.1093/toxsci/kfx235. PMID: 29106658; PMCID: PMC6059150.
Bunting, S. F., & Nussenzweig, A. (2013), “End-joining, translocations and cancer”, Nature Reviews Cancer.13 (7): 443-454. doi:10.1038/nrc3537
Curtis, C. et al. (2012), “The genomic and transcriptomic architecture of 2,000 breast tumours reveals novel subgroups”, Nature. 486(7403):346-52. doi: 10.1038/nature10983.
Dertinger, S.D. et al.(2004), “Three-color labeling method for flow cytometric measurement of cytogenetic damage in rodent and human blood”, Environ Mol Mutagen, 44:427-435. Doi: 10.1002/em.20075.
El-Zein, RA. Et al. (2014), “The cytokinesis-blocked micronucleus assay as a strong predictor of lung cancer: extension of a lung cancer risk prediction model”, Cancer Epidemiol Biomarkers Prev. 23(11):2462-70. doi: 10.1158/1055-9965.EPI-14-0462.
Fenech, M. (2000), “The in vitro micronucleus technique”, Mutation Research. 455(1-2), 81-95. Doi: 10.1016/s0027-5107(00)00065-8
Fischer, M., Bauer, T., Oberthür, A., Hero, B., Theissen, J., Ehrich, M., ... & Berthold, F. (2010). Integrated genomic profiling identifies two distinct molecular subtypes with divergent outcome in neuroblastoma with loss of chromosome 11q. Oncogene, 29(6), 865-875.
Griffiths, A. J. F., Miller, J. H., & Suzuki, D. T. (2000), “An Introduction to Genetic Analysis”, 7th edition. New York: W. H. Freeman. Available from: https://www.ncbi.nlm.nih.gov/books/NBK21766/
Hagmar, L. et al. (2004), “Impact of types of lymphocyte chromosomal aberrations on human cancer risk: results from Nordic and Italian cohorts”, Cancer Res. 64(6):2258-63.
Hastings PJ, Ira G & Lupski JR. (2009), “A microhomology-mediated break-induced replication model for the origin of human copy number variation”. PLoS Genet. 2009 Jan;5(1): e1000327. doi: 10.1371/journal.pgen.1000327.
Hendriks, G. et al. (2012), “The ToxTracker assay: novel GFP reporter systems that provide mechanistic insight into the genotoxic properties of chemicals”, Toxicol Sci, 125:285-298. Doi: 10.1093/toxsci/kfr281.
Hendriks, G. et al. (2016), “The Extended ToxTracker Assay Discriminates Between Induction of DNA Damage, Oxidative Stress, and Protein Misfolding”, Toxicol Sci, 150:190-203. Doi: 10.1093/toxsci/kfv323.
Keren, B. (2014),”The advantages of SNP arrays over CGH arrays”, Molecular Cytogenetics.7( 1):I31. Doi: 10.1186/1755-8166-7-S1-I31.
Khoury, L., Zalko, D., Audebert, M. (2016), “Evaluation of four human cell lines with distinct biotransformation properties for genotoxic screening”, Mutagenesis. 31:83-96. Doi: 10.1093/mutage/gev058.
Khoury, L., Zalko, D., Audebert, M. (2013), “Validation of high-throughput genotoxicity assay screening using cH2AX in-cell Western assay on HepG2 cells”, Environ Mol Mutagen, 54:737-746. Doi: 10.1002/em.21817.
Lee JA, Carvalho CM, Lupski JR. (2007). “Replication mechanism for generating nonrecurrent rearrangements associated with genomic disorders”, Cell. 131(7):1235-47. Doi: 10.1016/j.cell.2007.11.037.
Liu B. et al. (2013). “Computational methods for detecting copy number variations in cancer genome using next generation sequencing: principles and challenges”, Oncotarget. 4(11):1868-81. Doi: 10.18632/oncotarget.1537.
Mitelman, F. (1982), “Application of cytogenetic methods to analysis of etiologic factors in carcinogenesis”, IARC Sci Publ, 39:481-496.
Mukherjee. S. et al. (2017), “Addition of chromosomal microarray and next generation sequencing to FISH and classical cytogenetics enhances genomic profiling of myeloid malignancies, Cancer Genet. 216-217:128-141. doi: 10.1016/j.cancergen.2017.07.010.
Obe, G. et al. (2002), “Chromosomal Aberrations: formation, Identification, and Distribution”, Mutation Research/Fundamental and Molecular Mechanisms of Mutagenesis. 504(1-2), 17-36. Doi: 10.1016/s0027-5107(02)00076-3.
Savage, J.R. (1976), “Classification and relationships of induced chromosomal structual changes”, J Med Genet, 13:103-122. Doi: 10.1136/jmg.13.2.103.
Shahane SA, Nishihara K, Xia M. High-Throughput and High-Content Micronucleus Assay in CHO-K1 Cells. Methods Mol Biol. 2016;1473:77-85. doi: 10.1007/978-1-4939-6346-1_9. PMID: 27518626.
OECD (2016a), Test No. 487: In Vitro Mammalian Cell Micronucleus Test, OECD Guidelines for the Testing of Chemicals, Section 4, OECD Publishing, Paris, https://doi.org/10.1787/9789264264861-en.
OECD. (2016b), “Test No. 474: Mammalian Erythrocyte Micronucleus Test. OECD Guideline for the Testing of Chemicals, Section 4.”Paris: OECD Publishing.
OECD. (2016c), “In Vitro Mammalian Chromosomal Aberration Test 473.”
OECD. (2016d). Test No. 475: Mammalian Bone Marrow Chromosomal Aberration Test. OECD Guideline for the Testing of Chemicals, Section 4. Paris: OECD Publishing.
OECD. (2016e). Test No. 483: Mammalian Spermatogonial Chromosomal Aberration Test. Paris: OECD Publishing.
Pathak, R., Koturbash, I., & Hauer-Jensen, M. (2017), “Detection of Inter-chromosomal Stable Aberrations by Multiple Fluorescence In Situ Hybridization (mFISH) and Spectral Karyotyping (SKY) in Irradiated Mice”, J Vis Exp(119). doi:10.3791/55162.
Redon, R. et al. (2006), “Global variation in copy number in the human genome”, Nature. 444(7118):444-54. 10.1038/nature05329.
Rodrigues, M. A., Beaton-Green, L. A., & Wilkins, R. C. (2016), “Validation of the Cytokinesis-block Micronucleus Assay Using Imaging Flow Cytometry for High Throughput Radiation Biodosimetry”, Health Phys. 110(1): 29-36. doi:10.1097/HP.0000000000000371
Shahane S, Nishihara K, Xia M. (2016), “High-Throughput and High-Content Micronucleus Assay in CHO-K1 Cells”, In: Zhu H, Xia M, editors. High-Throughput Screening Assays in Toxicology. New York, NY: Humana Press. p 77-85.
Shen.TW, (2016),”Concurrent detection of targeted copy number variants and mutations using a myeloid malignancy next generation sequencing panel allows comprehensive genetic analysis using a single testing strategy”, Br J Haematol. 173(1):49-58. doi: 10.1111/bjh.13921.
Shlien A, Malkin D. (2009), “Copy number variations and cancer”, Genome Med. 1(6):62. doi: 10.1186/gm62.
Tucker, J.D., Preston, R.J. (1996), “Chromosome aberrations, micronuclei, aneuploidy, sister chromatid exchanges, and cancer risk assessment”, Mutat Res, 365:147-159.
Wilson, TE. et al. (2015), “Large transcription units unify copy number variants and common fragile sites arising under replication stress”, Genome Res. 25(2):189-200. doi: 10.1101/gr.177121.114.
Wink, S. et al. (2014), “Quantitative high content imaging of cellular adaptive stress response pathways in toxicity for chemical safety assessment”, Chem Res Toxicol, 27:338-355.
Zhang N, Wang M, Zhang P, Huang T. 2016. Classification of cancers based on copy number variation landscapes. Biochim Biophys Acta. 1860(11 Pt B):2750-5. doi: 10.1016/j.bbagen.2016.06.003.